A lipid-related gene of Macaca mulatta (LIPID MAPS Proteome Database).

Summary: intermediate filament protein specifically expressed in neuroepithelial stem cells; may play a role in neural cell differentiation [RGD, Feb 2006]

Name of this entry: Nes, nestin (Macaca mulatta).